eupatilin
Homo sapiens, Comparative Toxicogenomics Database, MeSH C045325

Eupatilin results in increased activity of protein:
- CYP3A4 (PMID 31756459)

Interactions in context:
- [eupatilin results in increased activity of CYP3A4 protein] which results in increased metabolism of Midazolam (PMID 31756459)
- [[eupatilin results in increased activity of CYP3A4 protein] which results in increased metabolism of Midazolam] which results in increased chemical synthesis of 1-hydroxymethylmidazolam (PMID 31756459)
- eupatilin inhibits the reaction [SLC2A1 protein results in increased uptake of 2-(N-(7-nitrobenz-2-oxa-1,3-diazol-4-yl)amino)-2-deoxyglucose] (PMID 36870413)

Effects on cell and tissue processes:
- eupatilin promotes the reaction [Sorafenib results in decreased cellular metabolic process], in Hep G2 Cells (PMID 36870413)
